FAM83C-AS1 (Homo sapiens): relations recorded in Comparative Toxicogenomics Database

FAM83C-AS1 is affected by Lactic Acid [PMID 30851411]; bisphenol A [PMID 31715268]; formaldehyde [PMID 27905399]; methylisothiazolinone [PMID 31629900]; propofol [PMID 35238236].